Organism: Francisella tularensis subsp. holarctica (strain LVS)

Sub-pathway: isocitrate from oxaloacetate
Step 2 of 2: Aconitate hydratase A, gene acn (FTL_1772), UniProt Q2A1K3, EC 4.2.1.3, 4.2.1.99
  citrate = D-threo-isocitrate [RHEA:10336]
  (2S,3R)-3-hydroxybutane-1,2,3-tricarboxylate = 2-methyl-cis-aconitate + H2O [RHEA:17941]
  Cofactors: [4Fe-4S] cluster
  Evidence for the pathway: by similarity

Sub-pathway: succinate from succinyl-CoA (ligase route)
Step 1 of 1: Succinate--CoA ligase [ADP-forming] subunit beta, gene sucC (FTL_1553), UniProt Q2A253, EC 6.2.1.5
  succinyl-CoA + ADP + phosphate => succinate + ATP + CoA [RHEA:17661]
  succinyl-CoA + GDP + phosphate => GTP + succinate + CoA [RHEA:22120]
  Cofactors: Mg(2+)
  Evidence for the pathway: by sequence model

Pathway: tricarboxylic acid cycle (carbohydrate metabolism) in Francisella tularensis subsp. holarctica (strain LVS).
